Pathway figure: Proposed patellazoles biosynthetic pathway
Paper: Genome streamlining and chemical defense in a coral reef symbiosis. Jason C. Kwan, et al. Proc Natl Acad Sci U S A. 2012 Dec 11;109(50):20655-20660. PMC3528492, F3

Caption: Proposed patellazoles biosynthetic pathway. The trans-AT PKS pathway contains 14 modules, with proposed repeated use (stuttering) of module 3 (PtzA) and use of the starting module of PtzF to produce the side chain. Predictions of structures accepted by KSs by phylogenetic analysis (SI Appendix, Fig. S11) are shown above the domains, as are predications for KR stereospecificity (SI Appendix, Fig. S14 and Table S11). A, adenylation; ACP, acylcarrier protein, also denoted by a filled black circle (predicted active) or a filled gray circle (predicted inactive); AT, acyltransferase; C, condensation; Cy, condensation/cyclization; DCR, 2,4-dienoyl-CoA-reductase; DH, dehydratase; ECH, enoyl-CoA-reductase; ER, enoyl-reductase; HMGS, 3-hydroxy-3-methylglutaryl-CoA synthase; KR, ketoreductase; KS, ketosynthase; MOX, flavin monooxygenase; MT, C-methyltransferase; OMT, O-methyltransferase; OX, thiazoline oxidase; P450, cytochrome P450; TE, thioesterase.
